MNXR193061: reaction in the MetaNetX namespace

Reaction: CO2 + para-isopropylaniline + dimethylamine = H(+) + isoproturon + H2O
Mass and charge balanced.
Compounds:
- CO2 (MNXM13; chebi:16526), CO2, charge 0, SMILES O=C=O
- para-isopropylaniline (MNXM159203; chebi:43405), C9H13N, charge 0, SMILES CC(C)C1=CC=C(N)C=C1
- dimethylamine (MNXM796; chebi:58040), C2H8N, charge 1, SMILES C[NH2+]C
- H(+) (MNXM1; mnx:PROTON), H, charge 1, SMILES [H+]
- isoproturon (MNXM724853; chebi:6049), C12H18N2O, charge 0, SMILES CC(C)C1=CC=C(NC(=O)N(C)C)C=C1
- H2O (WATER; mnx:WATER), H2O, charge 0, SMILES [H]O[H]
EC numbers: 3.5.1.M21

The same reaction in each source database:
- MetaCyc RXN-21352: isoproturon + H2O + H+ => dimethylamine + CO2 + 4-(propan-2-yl)aniline
